C0-C1a:*-O1a:*-*
KEGG reaction class RC00173 (atom-type changes at the reaction centre, the different atoms and the matched atoms)

## Substrate-product pairs
Methanol / Methane

## Reactions
Methane + Hydroquinone + Oxygen <=> Methanol + Quinone + H2O (R09518)
Methane + Oxygen + NADPH + H+ <=> Methanol + NADP+ + H2O (R01143)
Methane + Oxygen + NADH + H+ <=> Methanol + NAD+ + H2O (R01142)

## Pathways
Methane metabolism (rn00680)
Metabolic pathways (rn01100)
Microbial metabolism in diverse environments (rn01120)
Carbon metabolism (rn01200)
Degradation of aromatic compounds (rn01220)

## Orthologs
methane monooxygenase subunit A [EC:1.14.18.3] (K10944)
methane/ammonia monooxygenase subunit B (K10945)
methane/ammonia monooxygenase subunit C (K10946)
methane monooxygenase component A alpha chain [EC:1.14.13.25] (K16157)
methane monooxygenase component A beta chain [EC:1.14.13.25] (K16158)
methane monooxygenase component A gamma chain [EC:1.14.13.25] (K16159)
methane monooxygenase regulatory protein B (K16160)
methane monooxygenase component C [EC:1.14.13.25] (K16161)
methane monooxygenase component D (K16162)
